Regulon: BglR regulon
Organism: Bifidobacterium angulatum DSM 20098
Source: RegPrecise 3
Regulator type: Transcription factor
Regulation mode: repressor
Size: 5 genes in 2 operons
Method: comparative genomics reconstruction; positions are relative to the first gene's start codon
Biological process: Beta-glucosides utilization
Effector: Beta-glucoside
Regulator family: LacI
Regulator locus tag: BIFANG_00262
Regulog: BglR - Bifidobacteriaceae

Regulated operons:
Operon bglE-bglF-bglG-bglB
  Sites: CAATCTATGCGCTTAAATAT at -71 (score 5.1); CAGTCTAACCGCTTAGATTG at -45 (score 6.6)
  bglE (BIFANG_00261): Beta-glucosides ABC transporter, substrate-binding protein
  bglF (BIFANG_00260): Beta-glucosides ABC transporter, permease component 1
  bglG (BIFANG_00259): Beta-glucosides ABC transporter, permease component 2
  bglB (BIFANG_00258): Beta-glucosidase (EC 3.2.1.21)
Operon bglR
  Site: GTATCAAAGCGGTTAGACTG at -25 (score 5.8)
  bglR (BIFANG_00262): Transcriptional regulator of beta-glucosides utilization, LacI family
